hydroxyjasmonate sulfate biosynthesis

Organisms with evidence: Arabidopsis thaliana
Source: PlantCyc 17.0

Identifier: PWY-6235
Pathway class: Jasmonate Biosynthesis
Linked pathways: a jasmonate -> jasmonic acid biosynthesis; (-)-jasmonate -> jasmonic acid biosynthesis
Expected taxonomic range: Viridiplantae
References: PMID 12637544, 17995915

Summary:
Jasmonates are an important class of compounds, related to jasmonic acid, found in many, if not all, plant species. These compounds may participate in a number of biological processes including resistance to herbivores and some pathogens, senescence, reproductive development, and protection against ozone (reviewed in [PMID 19025383, 16807821, 17513307]). Many different jasmonate precursors and jasmonate derivatives, including trans-12-hydroxyjasmonate (12-OHJA) and a 12-hydroxyjasmonate sulfate (12-OHJA sulfate) have been identified throughout the plant kingdom [PMID 17995915]. No biological activity has been attributed to the sulfated 12-OHJA derivative. Unlike the active compound, methyl JA, a 12-hydroxyjasmonate sulfate does not inhibit germination or root elongation in tomato seedlings [PMID 17995915]. Moreover, this is not likely to be a hydrolyzable storage form of hydroxyjasmonate because the Arabidopsis genome is not predicted to encode sulfatases [PMID 12637544]. The biological relevance of 12-OHJA is more ambiguous. trans-12-hydroxyjasmonate behaves the same as a 12-hydroxyjasmonate sulfate in root growth and germination assays in tomato, suggesting that it is also biologically inactive in that species [PMID 17995915]. However, 12-OHJA can induce tuber formation in potatoes. 12-OHJA also prompts distinct sets of transcriptional changes when compared to other jasmonates in tomato [PMID 17995915]. Neither of these compounds has been functionally characterized in Arabidopsis thaliana. Two enzymes are required for this biological pathway. To date, no hydroxylase capable of catalyzing the formation of trans-12-hydroxyjasmonate or an 11-hydroxyjasmonate have been identified. But, in vitro analyses have led to the indentification of an enzyme, sulfotransferase, capable of acting on both these substrates [PMID 12637544]. As seen with other aspects of the JA biosynthetic pathway, there may be multiple levels of regulation controlling the synthesis of these compounds. For example, transcript levels of the ST2A enzyme are up-regulated by its substrate, trans-12-hydroxyjasmonate indicating a possible feed-forward loop to tightly regulate the level of free 12-OHJA in Arabidopsis thaliana [PMID 12637544].

Steps:
1. (-)-jasmonate + dioxygen + NADPH + H+ => trans-tuberonic acid + NADP+ + H2O (EC 1.14.13.228; RXN-10450)
   enzyme: amidohydrolase-IAR3 [Arabidopsis thaliana], encoded by iar3 (AT1G51760); located in endoplasmic reticulum; evidence: PMID 10072397, 11923288. Note: A gene family of six members of IAA-amino acid hydrolase has been reported in Arabidopsis. Among them, three have been shown, genetically and/or biochemically, to be physiologically relevant to IAA conjugate hydrolysis. In-vitro assay of purified GST-fusion protein of IAR3 indicates it specifically hydrolyzes IAA-ala. The mutant plant has reduced sensitivity to IAA-ala treatment.
2. 3'-phosphoadenylyl-sulfate + cis-tuberonic acid => adenosine 3',5'-bisphosphate + cis-12-sulfojasmonate + H+ (EC 2.8.2.39; RXN-10451)
   enzyme: 12-hydroxyjasmonate sulfotransferase [Arabidopsis thaliana], encoded by AT5G07010; evidence: PMID 12637544, 17995915. Note: ST2A is a a sulfotransferase that specifically acts on 11- and 12-hydroxyjasmonic acid. In vitro, the enzyme binds 12-OHJA more tightly than 11-OHJA, and it has Vmax of 37.5 pkatal/mg of protein for 12-OHJA. JA does not appear to competitively inhibit this enzyme during in vitro assays. The specific stereochemical preferences of this enzyme, e.g. for cis-12-hydroxyjasmonate vs. trans-12-hydroxyjasmonate have not been tested in vitro or in vivo. Although 11-hydroxyjasmonate sulfate has not yet been detected as an endogenous jasmonate in Arabidopsis thaliana, the substrate, an 11-hydroxyjasmonate, has been identified as a naturally occurring compound in this species. The biological relevance of the hydroxyjasmonate sulfates has not been determined, and the activity of of these compounds may differ between plant species. Experiments in tomato suggest that this class of compounds is inactive because, unlike methyl JA, 12-hydroxyjasmonate sulfate does not inhibit germination or root elongation in tomato seedlings. Analyses of ST2A transcript levels in Arabidopsis thaliana indicate that this enzyme may participate in a feedforward loop that promotes hydroxyjasmonate production. 12-OPDA, JA, methyl JA and JA-isoleucine all increase ST2A transcript levels, as does the pathway precursor, 12-hydroxyjasmonate sulfate.

Genes (2): iar3, AT5G07010
